# Laminin-332 complex variant A
Organism: Homo sapiens
Complex Portal accession: CPX-1774
Also called: LM-5A; LM-3A32; LM-332; Laminin-5 complex; epiligrin; kalinin; nicein; ladsin
Assembly: Heterotrimer.

Major component of basment membranes which binds to cells via a high affinity, cell-surface receptor. Role in the attachment, migration and organization of cells into tissues during embryonic development by interacting with other extracellular matrix components. Laminin-5 is thought to be involved in cell adhesion via integrin alpha-3/beta-1 in focal adhesion and integrin alpha-6/beta-4 in hemidesmosomes, signal transduction via tyrosine phosphorylation of pp125-FAK and p80, differentiation of keratinocytes.

Properties: Complex glycoprotein, consisting of three different polypeptide chains (alpha, beta, gamma), which are bound to each other by disulfide bonds into a cross-shaped molecule comprising one long and three short arms with globules at each end. Laminin-332 variant B (CPX-3165) only differs from this complex by the length of the alpha chain isoform.

Gene Ontology: laminin-5 complex (GO:0005610); extracellular matrix structural constituent (GO:0005201); regulation of cell migration (GO:0030334); regulation of embryonic development (GO:0045995); regulation of cell adhesion (GO:0030155)

Components:
- LAMB3 (Laminin subunit beta-3, UniProt Q13751), 1 copy
- LAMC2 (Laminin subunit gamma-2, UniProt Q13753), 1 copy
- LAMA3 (Laminin subunit alpha-3, UniProt Q16787-1), 1 copy

Reactome: R-HSA-216001, R-HSA-2533911
Evidence: biological system reconstruction evidence based on inference from background scientific knowledge used in manual assertion (ECO:0005547)
References: PMID 17453709